Relations of Homo sapiens 3'-ketolactose in HumanCyc, through Pathway Commons
Pathway Commons derived these pairs by rule from the database's reactions. Any PMIDs belong to those reactions, and may not test the pair.

3'-ketolactose is used to produce D-glucopyranose [PMID 3109378].